Organism: Mus musculus
Assembly: Heterohexamer

Components:
Tgfb2 processed chain (Transforming growth factor beta-2 proprotein, UniProt P27090-PRO_0000033787), 2 copies
Tgfbr2 (TGF-beta receptor type-2, UniProt Q62312), 2 copies
Tgfbr1 (TGF-beta receptor type-1, UniProt Q64729), 2 copies

EC: 2.7.11.30
Rhea reactions: RHEA:18673, RHEA:44880
Evidence: biological system reconstruction evidence based on homology evidence used in manual assertion (ECO:0005610)
References: PMID 20207738, PMID 22943793, PMID 9389648

Complex: TGF-beta-2-TGFR complex
Complex Portal accession: CPX-836
Also called: TGF-beta-1 signaling complex

Cytokine-receptor complex that plays an important role in embryogenesis, tissue development, cell proliferation, differentiation and maturation, immune regulation and carcinogenesis. Binding of Tgfb2 (CPX-827) to its receptor subunits results in the phosphorylation of Tgfbr1 on Thr-185 and Thr-186 by the constitutively active Tgfbr2. Activated Tgfbr1 phosphorylates Smad2 (Q62432) which dissociates from the receptor and activates the canonical SMAD-dependent TGF-beta signaling cascade.

Properties: Complex assembly is sequential and cooperative, starting with TGFB2:TGFR2 followed by addition of TGFR1. TGFR2 binds with high affinity and is responsible for cooperative recruitment and transphosphorylation of its low-affinity TGFR1 partner.

Gene Ontology: plasma membrane (GO:0005886); protein serine/threonine kinase activity (GO:0004674); ATP binding (GO:0005524); transforming growth factor beta receptor signaling pathway (GO:0007179); transforming growth factor beta1-type II receptor-type I receptor complex (GO:0070021); SMAD binding (GO:0046332); transforming growth factor beta receptor activity, type I (GO:0005025)